Biosynthesis of 2,4'-dihydroxy-3'-methoxypropiophenone in Aspergillus oryzae RIB40

Organism: Aspergillus oryzae RIB40 (NCBI taxon 510516)
Biosynthetic class: PKS
Locus: AP007162.1, positions 422338-433403
Annotation: completeness unknown, quality questionable.

Compounds
- 2,4'-dihydroxy-3'-methoxypropiophenone: SMILES COC1=C(O)C=CC(C(=O)C(C)O)=C1; database ids npatlas:NPA033519

Genes, in cluster order
- AO090102000165 (BAE61264.1). predicted role: biosynthetic, additional; domain order AMP-binding
- AO090102000166 (BAE61265.1). predicted role: biosynthetic; domain order PKS_KS(Iterative-KS) - PKS_AT - PKS_DH - cMT - PKS_PP
- AO090102000167 (BAE61266.1)

References: PMID 32885554, doi:10.1002/cbic.202000505